MNXR102852: Phosphatidylinositol phospholipase C (C16:0,C16:0)

Reaction: 1D-myo-inositol 1-phosphate + Diacylglycerol (homo sapiens, C16:0, C16:0) = Phosphatidylinositol (homo sapiens, C16:0, C16:0) + H2O
Not balanced or not checked.
Compounds:
- 1D-myo-inositol 1-phosphate (MNXM1364687; chebi:58433), C6H11O9P, charge -2, SMILES O=P([O-])([O-])O[C@@H]1[C@H](O)[C@H](O)[C@@H](O)[C@H](O)[C@H]1O
- Diacylglycerol (homo sapiens, C16:0, C16:0) (MNXM145894; biggM:dag_hs_16_0_16_0)
- Phosphatidylinositol (homo sapiens, C16:0, C16:0) (MNXM147259; biggM:pail_hs_16_0_16_0)
- H2O (WATER; mnx:WATER), H2O, charge 0, SMILES [H]O[H]

The same reaction in each source database:
- BiGG PIPLC_16_0_16_0 (Phosphatidylinositol phospholipase C (C16:0,C16:0)): H+ + 1D-myo-Inositol 1-phosphate + Diacylglycerol (homo sapiens, C16:0, C16:0) = H2O H2O + Phosphatidylinositol (homo sapiens, C16:0, C16:0)
